Caption: Proposed metabolic pathway of the cycloalkanamine moiety for compound SN56
Paper: Exploring 1-adamantanamine as an alternative amine moiety for metabolically labile azepane ring in newly synthesized benzo[d]thiazol-2(3H)one σ receptor ligands. Sebastiano Intagliata, et al. Med Chem Res. ;29(9):1697-1706. PMC7880169, F2
Pathway figure: Exploring 1-adamantanamine as an alternative amine moiety for metabolically labile azepane ring in newly synthesized benzothiazol-2(3H)one σ receptor ligands
